A compound

Properties
  Formula: C7H5Cl2FN2O3
  Exact mass: 253.9661
  Mol weight: 255.03

Classification
  Pesticides > Pesticides > Herbicides > Pyridine herbicides

Name of this compound: Fluroxypyr
KEGG compound C18858

Cross-references
  CAS: 69377-81-7
  PubChem: 124489530
